Dhcr7, 7-dehydrocholesterol reductase (Mus musculus)
====================================================

Lipid-related gene in the LIPID MAPS Proteome Database (LMP002830). Gene ID 13360. UniProt O88455.

Synonyms: AA409147
Alternate names: 7-dehydrocholesterol reductase; 7-DHC reductase; sterol Delta(7)-reductase
Map Location: 7 7 F5
EC Number: 1.3.1.21
Catalytic Activity: Cholesterol + NADP(+) = cholesta-5,7-dien-3- beta-ol + NADPH.
Function: Production of cholesterol by reduction of C7-C8 double bond of 7-dehydrocholesterol (7-DHC).
Pathway: Steroid biosynthesis; cholesterol biosynthesis.
Similarity: Belongs to the ERG4/ERG24 family. {ECO:0000305}.
Subcellular Location: Endoplasmic reticulum membrane; Multi-pass membrane protein.
KEGG pathways: Steroid biosynthesis
Reactome pathways: Activation of gene expression by SREBF (SREBP)
GO function: 7-dehydrocholesterol reductase activity (IDA)
GO process: blood vessel development (IMP); cell differentiation (IMP); cholesterol biosynthetic process (IEA); lung development (IMP); multicellular organism growth (IMP); post-embryonic development (IMP); regulation of cell proliferation (IMP); regulation of cholesterol biosynthetic process (IEA); sterol biosynthetic process (IMP)
GO component: endoplasmic reticulum (IEA); integral component of membrane (IEA); nuclear outer membrane (IEA)
Domains: Ergosterol biosynthesis ERG4/ERG24; Sterol reductase, conserved site